Causal activity model. Organism: Danio rerio.

1. activity of abcc9 [mutant phenotype: PMID 34820842]
   is causally upstream of or within regulation of potassium:proton exchanging ATPase activity [mutant phenotype: PMID 34820842]

Gene products: abcc9

Model: ATP-sensitive potassium channel regulation enabled by abcc9 Drer